Vitamin D synthesis pathway
Evolutionary Origin of the Interferon–Immune Metabolic Axis: The Sterol–Vitamin D Link. Harry Newmark, et al. Front Immunol. 2017;8:62. PMC5298971, Figure 1

The vitamin D synthesis pathway. Vitamin D3 can be acquired both endogenously from cholesterol in the skin and exogenously through diet (vitamin D2 and vitamin D3). In the skin, 7-dehydrocholesterol, a cholesterol precursor, is converted to previtamin D3 upon ultraviolet B (UVB) exposure. Through a series of cytochrome P450 enzyme-mediated reactions, previtamin D3 is converted first into 25(OH)2D3 in liver hepatocytes and then activated in the kidney by 1α-hydroxylation, to form 1,25(OH)2D3. The degradation of 1,25(OH)2D3 and intermediate metabolites is mediated by negative feedback mechanisms (). Figure created using the SBGN format on VANTED (). See Table for notation.

Automatic matches of the figure's words to Homo sapiens gene names (unchecked): VIT, CYP27A1, CYP2R1, CYP24A1, CYP27B1, VDR
